Organism: Arabidopsis thaliana
Source: PlantGSEA

Genes (16):
- TRH1 (Potassium transporter family protein)
- KEA3 (K+ efflux antiporter 3)
- KT1
- AT1G60160 (Potassium transporter family protein)
- KEA2 (K+ efflux antiporter 2)
- KUP10 (K+ uptake permease 10)
- KEA1 (K+ efflux antiporter 1)
- KUP11 (K+ uptake permease 11)
- KUP6 (K+ uptake permease 6)
- KUP9 (K+ uptake permease 9)
- AT5G14880 (Potassium transporter family protein)
- KUP7 (K+ uptake permease 7)
- HAK5 (high affinity K+ transporter 5)
- KUP5 (K+ uptake permease 5)
- KT2 (potassium transporter 2)
- KUP3 (K+ uptake transporter 3)

Gene list: INORGANIC_SOLUTE_COTRANSPORTERS_PUTATIVE_POTASSIUM_TRANSPORTER_FAMILY
Inorganic Solute Cotransporters ,Putative potassium transporter family
Collection: other
